Reaction: Glycyl-Valyl-Histidine (MNXM744728) [side 1] = Glycyl-Valyl-Histidine (MNXM744728) [side 2]
Mass and charge balanced. Transport between compartments.
Compounds:
- Glycyl-Valyl-Histidine (MNXM744728; biggM:glyvalhis), C13H21N5O4, charge 0, SMILES CC(C)[C@H](NC(=O)CN)C(=O)N[C@H](CC1=CNC=N1)C(=O)O

The same reaction in each source database:
- BiGG: Glycyl-Valyl-Histidine [model boundary] = Glycyl-Valyl-Histidine [extracellular]

Names: Exchange of GlyValHis

Source identifiers: BiGG EX_glyvalhis_e
MetaNetX MNXR156802
